Trifluralin
Gallus gallus, Comparative Toxicogenomics Database, MeSH D014274

Interactions in context:
- Trifluralin binds to and results in increased activity of AR protein (PMID 33049310)
- Trifluralin binds to and results in increased activity of ESR1 protein (PMID 33049310)
